Curated chemical-gene interactions, Comparative Toxicogenomics Database
Organism: organism not stated

Interactions in context:
- the compound inhibits the reaction [TAC1 protein alternative form results in increased abundance of Calcium] (PMID 7513838)
- the compound binds to and results in decreased activity of TACR1 protein (PMID 31993675)

Effects on cell and tissue processes:
- the compound inhibits the reaction [TAC1 protein alternative form results in increased glycogen catabolic process], in Cell Line, Tumor (PMID 7513838)

Compound: CP 96345 (MeSH C066892)
